TCAIM
Organism: Homo sapiens
Identifier: Q8N3R3
Protein name: T-cell activation inhibitor, mitochondrial

Regulation collected from pathway and interaction resources:
- AR (Androgen receptor) regulates transcription of TCAIM [HTRIdb; PMID 20610535]

Intercellular roles and location: intracellular